3-hydroxyisobutyrate dehydrogenase
Rhea reaction RHEA:31275

Enzyme classification: EC 1.1.1.31, 3-hydroxyisobutyrate dehydrogenase
Equation: (S)-3-hydroxy-2-methylpropanoate + NAD(+) = (S)-2-methyl-3-oxopropanoate + NADH + H(+)
Participants:
- (S)-3-hydroxy-2-methylpropanoate [(S)-3-hydroxyisobutyrate]: CHEBI:62638; formula C4H7O3, charge -1; SMILES C[C@@H](CO)C(=O)[O-]
- NAD(+) [NAD(1−)]: CHEBI:57540; formula C21H26N7O14P2, charge -1; SMILES NC(=O)c1ccc[n+]([C@@H]2O[C@H](COP(=O)([O-])OP(=O)([O-])OC[C@H]3O[C@@H](n4cnc5c(N)ncnc54)[C@H](O)[C@@H]3O)[C@@H](O)[C@H]2O)c1
- (S)-2-methyl-3-oxopropanoate [(S)-methylmalonate semialdehyde]: CHEBI:62413; formula C4H5O3, charge -1; SMILES C[C@@H](C=O)C(=O)[O-]
- NADH [NADH(2−)]: CHEBI:57945; formula C21H27N7O14P2, charge -2; SMILES NC(=O)C1=CN([C@@H]2O[C@H](COP(=O)([O-])OP(=O)([O-])OC[C@H]3O[C@@H](n4cnc5c(N)ncnc54)[C@H](O)[C@@H]3O)[C@@H](O)[C@H]2O)C=CC1
- H(+) [hydron]: CHEBI:15378; formula H, charge 1; SMILES [H+]
Reaction SMILES (left to right): C[C@@H](CO)C(=O)[O-].NC(=O)C1=CC=C[N+]([C@@H]2O[C@H](COP(=O)([O-])OP(=O)([O-])OC[C@H]3O[C@@H](N4C=NC5=C4N=CN=C5N)[C@H](O)[C@@H]3O)[C@@H](O)[C@H]2O)=C1>>C[C@@H](C=O)C(=O)[O-].NC(=O)C1=CN([C@@H]2O[C@H](COP(=O)([O-])OP(=O)([O-])OC[C@H]3O[C@@H](N4C=NC5=C4N=CN=C5N)[C@H](O)[C@@H]3O)[C@@H](O)[C@H]2O)C=CC1.[H+]
Status: approved, chemically balanced.
Gene Ontology function: GO:0008442 3-hydroxyisobutyrate dehydrogenase activity
Cross-references: MetaCyc 3-HYDROXYISOBUTYRATE-DEHYDROGENASE-RXN; Reactome R-HSA-70885.6; Reactome R-HSA-508473.5; KEGG R05066
Specific form of: 3-hydroxy-2-methylpropanoate + NAD(+) = 2-methyl-3-oxopropanoate + NADH + H(+) (RHEA:17681)

Literature: PMID:27120461, PMID:3335502, PMID:29959185
